F igure  6.—
Autophagy Genes unc-51 and bec-1 Are Required for Normal Cell Size in Caenorhabditis elegans. István Aladzsity, et al. Genetics. 2007 Sep;177(1):655-660. PMC2013693, F igure  6.—

Two alternative models for how autophagy affects cell growth in C. elegans. (A) If autophagy genes mediate the effect of both insulin/IGF-1 and TGF-β signaling to control cell growth, i.e., insulin/IGF-1 and TGF-β signaling converge on autophagy to regulate cell size, unc-51 and bec-1 should function downstream of these two hormonal systems. (B) Because mutations in bec-1 and unc-51 do not completely suppress the Lon phenotype of daf-2 and certain TGF-β mutant strains, it is also possible that autophagy genes act in parallel to insulin/IGF-1 and TGF-β signaling in cell growth control. The question marks indicate whether the effect of the insulin/IGF-1 signaling pathway on body size is solely the result of changes in autophagy. Arrows indicate positive regulatory interactions, bars represent inhibitions. DAF-2, IGF-1 receptor; AGE-1, phosphatidylinositol-3-OH kinase; DAF-16, FOXO forkhead transcription factor; SMA-6, type I TGF-β receptor; DBL-1, TGF-β ligand for SMA-6; LON-1, cytoplasmic transducer of TGF-β signaling.

Text mining of the figure suggests these Caenorhabditis elegans genes: daf-2, dbl-1, age-1, sma-6, daf-16, lon-1
